Pathway figure: Novel lipid signaling pathways in Alzheimer’s disease pathogenesis
Paper: Novel lipid signaling pathways in Alzheimer’s disease pathogenesis. Phillip F. Giannopoulos, et al. Biochem Pharmacol. ;88(4):560-564. PMC3972350, F1
Candidate Homo sapiens genes, from OCR of the figure and alias matching: BHLHE23

Caption: The 5-lipoxygenase (5LO) by inserting molecular oxygen into carbon 5 catalyzes the conversion of arachidonic acid to 5-hydroxyperoxy-eicosatetrenoic acid (5-HPETE), which can subsequently be metabolized to 5-hydroxyeicosatetrenoic acid (5-HETE) as well as different leukotrienes such as leukotrienes A4 and leurkotriene B4.
